Organism: Pseudomonas aeruginosa PAO1
Location: Outer Membrane
Specific function: lysozyme activity

Gene Ontology:
Function: lysozyme activity

Protein: hypothetical protein (PA2223)